Schematic summary illustrating the role of RIPK4 in late‐stage metastatic events and intracellular signalling
RIPK4 function interferes with melanoma cell adhesion and metastasis. Norbert Wronski, et al. Mol Oncol. 2026 May;20(5). PMC13155153, F8

Schematic summary illustrating the role of RIPK4 in late‐stage metastatic events and intracellular signalling. The left panel depicts late‐stage metastatic events in vivo: circulating melanoma cells with normal RIPK4 levels efficiently extravasate and colonize lung tissue, whereas RIPK4‐deficient cells exhibit ‘incomplete’ pro‐amoeboid reprogramming, associated with altered pMLC2 signalling, resulting in reduced extravasation, impaired migration and diminished lung colonization. The right panel illustrates how RIPK4 integrates WNT/β‐catenin and NF‐κB signalling pathways to regulate downstream transcriptional programmes involving collagens, integrins, CEACAM1, MYL9 and ROCK2, thereby modulating actomyosin cytoskeleton dynamics. Created in BioRender. Madej, E. (2025) https://BioRender.com/9npa7he

Candidate Homo sapiens genes, from OCR of the figure and alias matching: RIPK4, CTNNB1, CEACAM1, MYL9
